Ortholog: tektin-4
KEGG ortholog K18631
Symbol: TEKT4

[Functional classification]
* KEGG Orthology (KO) > Brite Hierarchies > Protein families: signaling and cellular processes > Cilium and associated proteins
* KEGG Orthology (KO) > Brite Hierarchies > Protein families: signaling and cellular processes > Cytoskeleton proteins
* Cilium and associated proteins > Motile cilia and associated proteins > Tektins
* Cytoskeleton proteins > Eukaryotic cytoskeleton proteins > Microtubules > Tubulin-binding proteins > Others

[Genes in model organisms]
* Homo sapiens (human): TEKT4
* Mus musculus (house mouse): Tekt4
* Drosophila melanogaster (fruit fly): Tektin-A
* Caenorhabditis elegans (nematode): R02E12.4
* Rattus norvegicus (rat): Tekt4
* Danio rerio (zebrafish): tekt4

[References]
* Matsuyama T et al. Molecular cloning of a new member of TEKTIN family, Tektin4, located to the flagella of rat spermatozoa. Mol Reprod Dev 72:120-8 (2005) doi:10.1002/mrd.20331
